A human disease entry

Pathogens
  Clonorchis sinensis

Drugs
  Praziquantel

Name of this disease: Clonorchiasis
KEGG disease H01610
Category: Parasitic infectious disease

Clonorchiasis is an infectious disease of the biliary passages caused by Clonorchis sinensis of the family Opisthorchiidae. Clonorchis sinensis, the most common human liver fluke, is endemic in East Asia. The human and animal reservoir hosts acquire the infection from the ingestion of raw fish (the second intermediate hosts) containing infectious metacercariae.

Parent group
  Foodborne trematodiasis

Classification
  Human diseases in ICD-11 classification > 01 Certain infectious or parasitic diseases > Parasitic diseases > Helminthiases > Diseases due to trematodes > 1F80  Clonorchiasis
  Genome-based classification of infectious diseases > Parasitic infections (animals) > Infections caused by flat worms

Comment
  The first intermediate hosts: freshwater snails (predominantly of the genus Parafossarulus and Bithynia)
  The second intermediate hosts: freshwater fish (predominantly of the family Cyprinidae)

Cross-references
  ICD-11: 1F80
  ICD-10: B66.1
  MeSH: D003003

References
  Rim HJ. Clonorchiasis: an update. J Helminthol 79:269-81 (2005) doi:10.1079/JOH2005300
